Receptor: Cnga4
Organism: Mus musculus
Protein name: Cyclic nucleotide-gated channel alpha-4

Ligands in cell-cell communication lists:
- Pkd1 (Polycystin-1): listed by NicheNet v1; predicted